MNXR149938: reaction in the MetaNetX namespace

Reaction: NADH + N-(4-Aminobutylidene)-[eIF5A-precursor]-lysine = deoxyhypusine residue + NAD(+)
Not balanced or not checked.
Compounds:
- NADH (MNXM10; chebi:57945), C21H27N7O14P2, charge -2, SMILES NC(=O)C1=CN([C@@H]2O[C@H](COP(=O)([O-])OP(=O)([O-])OC[C@H]3O[C@@H](N4C=NC5=C4N=CN=C5N)[C@H](O)[C@@H]3O)[C@@H](O)[C@H]2O)C=CC1
- N-(4-Aminobutylidene)-[eIF5A-precursor]-lysine (MNXM6342; chebi:80130), C11H20N4O2*2, charge 0, SMILES [*]NC(=O)[C@H](CCCC/N=C/CCCN)NC([*])=O
- deoxyhypusine residue (MNXM726754; chebi:82657), C10H23N3O*2, charge 2, SMILES [*]N[C@@H](CCCC[NH2+]CCCC[NH3+])C([*])=O
- NAD(+) (MNXM8; chebi:57540), C21H26N7O14P2, charge -1, SMILES NC(=O)C1=CC=C[N+]([C@@H]2O[C@H](COP(=O)([O-])OP(=O)([O-])OC[C@H]3O[C@@H](N4C=NC5=C4N=CN=C5N)[C@H](O)[C@@H]3O)[C@@H](O)[C@H]2O)=C1

The same reaction in each source database:
- MetaCyc RXN-13417: an [eIF5A-precursor]-N-(4-aminobutylidene)-lysine + NADH + H+ => an [eIF5A-precursor]-deoxyhypusine + NAD+
